Organism: Homo sapiens
Source: DisGeNet, disease

Members (2):
L1CAM, PLAT

Category: Aphasia, Auditory Discriminatory